Reaction: Maltoheptaose + Maltoheptaose <-> D-Glucose + Malto-oligosaccharide (SABIO-RK)
MetaNetX Reaction: MNXR130602

Pyrobaculum aerophilum: 4-alpha-glucanotransferase (EC 2.4.1.25), PAE1209 (Q8ZXM0). Source: Amylomaltase of Pyrobaculum aerophilum IM2 produces thermoreversible starch gels (PMID 16151092).
  Maltoheptaose => Malto-oligosaccharide + D-Glucose; rate law Michaelis-Menten; recombinant; pH 6.7, 80 °C; Km(Maltoheptaose) 0.0015 ± 0.0005 M, kcat/Km(Maltoheptaose) 5800 M^-1 s^-1, kcat 8.7 ± 0.6 s^-1, concentration(Maltoheptaose) 0 to 0.05 M